MNXR156572: Lipopolysaccharide with a very long O-antigenconsisting of 15 repeat unitsgroup O:66 export

Reaction: Extracellular lipopolysaccharide group O:66 with a very long O antigen polysaccharide (MNXM1092192) [side 1] = Extracellular lipopolysaccharide group O:66 with a very long O antigen polysaccharide (MNXM1092192) [side 2]
Mass and charge balanced. Transport between compartments.
Compounds:
- Extracellular lipopolysaccharide group O:66 with a very long O antigen polysaccharide (MNXM1092192; biggM:LPS66_VL)

The same reaction in each source database:
- BiGG EX_LPS66_VL_e (Lipopolysaccharide with a very long O-antigenconsisting of 15 repeat unitsgroup O:66 export): Extracellular lipopolysaccharide group O:66 with a very long O antigen polysaccharide [model boundary] = Extracellular lipopolysaccharide group O:66 with a very long O antigen polysaccharide [extracellular]
- BiGG LPS66TVL (Lipopolysaccharide with very long O-antigen consisting of 100 repeat units group O:66 lpt translocase via ATP binding cassette): Extracellular lipopolysaccharide group O:66 with a very long O antigen polysaccharide [extracellular] = Extracellular lipopolysaccharide group O:66 with a very long O antigen polysaccharide [periplasm]
